Arachidonic Acid
Gallus gallus, Comparative Toxicogenomics Database, MeSH D016718

Interactions in context:
- 1-benzylimidazole promotes the reaction [CYP1A1 protein affects the metabolism of Arachidonic Acid] (PMID 16714371)
- Albendazole promotes the reaction [CYP1A1 protein affects the metabolism of Arachidonic Acid] (PMID 16714371)
- Omeprazole promotes the reaction [CYP1A1 protein affects the metabolism of Arachidonic Acid] (PMID 16714371)
- Tetrachlorodibenzodioxin promotes the reaction [CYP1A1 protein affects the metabolism of Arachidonic Acid] (PMID 16714371)
- vorozole promotes the reaction [CYP1A1 protein affects the metabolism of Arachidonic Acid] (PMID 16714371)
